Reaction: Nucleoside-Triphosphates (MNXM588204) = H2O (WATER)
Not balanced or not checked.
Compounds:
- Nucleoside-Triphosphates (MNXM588204; seedM:cpd27687), C5H8O12P3*2, charge -3, SMILES [*][C@@H]1[C@H](O)[C@@H](COP(=O)([O-])OP(=O)([O-])OP(=O)([O-])O)O[C@H]1[*]
- H2O (WATER; mnx:WATER), H2O, charge 0, SMILES [H]O[H]

The same reaction in each source database:
- ModelSEED: H2O = Nucleoside-Triphosphates

Names: exoribonuclease H
EC numbers: 3.1.13.2 (exoribonuclease H)
Source identifiers: ModelSEED rxn41400
MetaNetX MNXR184029
